Relations of Homo sapiens CDKN2A in Comparative Toxicogenomics Database, through Pathway Commons
Pathway Commons computed the links between genes from records about chemicals. Many just mean that two genes share a chemical or a treatment in the cited papers.

CDKN2A controls expression of BAX [PMID 33932074]; BCL2 [PMID 33932074]; MMP9 [PMID 33932074]; RB1 [PMID 33932074]; TP53 [PMID 33932074].
CDKN2A has its expression controlled by AHR [PMID 15111621, 35182551]; CBX7 [PMID 32621571]; CCN1 [PMID 34405320]; GH1 [PMID 23851143]; HSPA9 [PMID 17389721]; IL7R [PMID 35303175]; KDM2A [PMID 31551408]; KRAS; MAPT; NFATC4 [PMID 34192554]; NOG [PMID 27188386]; NOTCH1 [PMID 33159583]; PARP1 [PMID 25533949, 33771647]; PEX19 [PMID 17389721]; PPARA [PMID 19710929]; SESN2 [PMID 34405320]; SIRT3 [PMID 23494737]; TET1 [PMID 31551408]; TP53 [PMID 16391388].
CDKN2A has its state changed by ABCC2 [PMID 29681089, 31551408]; AGTR1 [PMID 26599707, 31551408]; APP [PMID 31551408, 33971107]; AQP7 [PMID 11972053, 32406909]; AQP9 [PMID 11972053, 19341753, 32406909]; AS3MT [PMID 23073540, 28537708, 32406909]; BICD1 [PMID 31551408, 31846791]; CAT [PMID 30477822, 31551408]; CDH13 [PMID 30476760, 31551408]; CTSL [PMID 23968587, 32406909]; CXCL8 [PMID 25435355, 28238931]; CYP1A1 [PMID 29627601, 29681089, 31551408]; CYP1A2 [PMID 29681089, 31551408]; CYP2B6 [PMID 29681089, 31551408]; CYP2C19 [PMID 29681089, 31551408]; CYP2D6 [PMID 29681089, 31551408]; GEMIN4 [PMID 31551408]; GRB14 [PMID 27281273, 31551408]; GSTO1 [PMID 16930657, 32406909]; GSTP1 [PMID 22228263, 24117884, 30477822, 31551408]; HSPA1A [PMID 25435355, 31730894]; IL1F10 [PMID 31551408, 31846791]; IL1RN [PMID 31551408, 31846791]; IL6 [PMID 25133672, 26911440, 31551408]; KCNQ1 [PMID 27281273, 31551408].
CDKN2A has its state changed by MIR149 [PMID 31551408, 34331613]; MTHFR [PMID 16646054]; NAT2 [PMID 29681089, 31551408]; PNP [PMID 12928150, 19248796, 32406909]; PRKAA2 [PMID 29753072, 31551408]; PSEN1 [PMID 31551408, 33971107]; PTPRD [PMID 27281273, 31551408]; SLCO1B1 [PMID 16479312, 29681089, 31551408, 32406909]; SLCO1B3 [PMID 29681089, 31551408]; SOD2 [PMID 30477822, 31551408]; TAB2 [PMID 31551408]; TRPV1 [PMID 26599707, 31551408]; UBE2E2 [PMID 27281273, 31551408]; VPS26A [PMID 27281273, 31551408]; XPC [PMID 26655675, 31551408].
CDKN2A is affected by (-)-epigallocatechin 3-gallate [PMID 14633667, 16037419, 17683969]; (S)-naringenin [PMID 36235125]; (Z)-3-butylidenephthalide [PMID 16987298, 23770345]; 1,2,5,6,9,10-hexabromocyclododecane [PMID 19027819]; 17beta-estradiol [PMID 19027819, 23094148]; 17beta-hydroxy-17-methylestra-4,9,11-trien-3-one [PMID 23272087]; 2,3,7,8-tetrachlorodibenzodioxine [PMID 17070097, 17257637]; 4,4'-sulfonyldiphenol [PMID 30951980, 36565802]; 4-hydroxyphenyl retinamide [PMID 16570282]; 4-phenylbutyric acid [PMID 17210717]; 5-aza-2'-deoxycytidine [PMID 12859993, 16367923, 16613325, 17019711, 17194187, 17195906 and 21 more]; 5-azacytidine [PMID 17686055, 18443271, 21224363]; 5-fluorouracil [PMID 17982676]; Arsenic [PMID 12773770, 16251483, 17450239, 22466225, 22843710, 23073540 and 3 more]; Arsenic Trioxide [PMID 12864950, 15191659, 16008847, 16613325, 18922899, 19769630 and 5 more]; Butylbenzyl phthalate [PMID 35487445]; C60 fullerene [PMID 20045429]; CH-223191 [PMID 35182551]; Copper [PMID 16246896, 30911355]; Delta(9)-tetrahydrocannabinol [PMID 17934890]; Dioxins [PMID 15111621]; Docetaxel [PMID 16797627]; GW 3965 [PMID 31437187]; Glucose [PMID 23494737]; Glyphosate [PMID 31751608].
CDKN2A is affected by LY294002 [PMID 12710931]; Monobutylphthalate [PMID 35487445, 35861251]; N-acetyl-L-cysteine [PMID 31551408, 35303175]; N-methyl-4-phenylpyridinium; Radon [PMID 16902270]; Resveratrol [PMID 17804521, 25533949, 32621571]; SB 203580 [PMID 31734849]; U0126 [PMID 21040761]; aflatoxin B1 [PMID 27153756, 28965971]; all-trans-retinoic acid [PMID 16494909, 17138961]; aristolochic acid A [PMID 33212167]; arsenite(3-) [PMID 21040761, 23974009, 32406909]; asbestos [PMID 15911247, 19375815, 22076105]; belinostat [PMID 19606018]; benzene [PMID 20044985]; benzo[a]pyrene [PMID 25435355, 35182551]; beryllium sulfate [PMID 17395767]; bis(2-chloroethyl) sulfide [PMID 33491125]; bis(2-ethylhexyl) phthalate [PMID 31163220]; bisphenol A [PMID 22258036, 28505145, 31610501, 36235125, 36982678]; cadmium atom [PMID 17938735]; cadmium dichloride [PMID 12634122, 17938735, 23811327, 25448810]; cannabidiol [PMID 21542829, 32992648, 36519830]; capecitabine [PMID 17904787]; capsaicin [PMID 18533110].
CDKN2A is affected by carteolol [PMID 37120125]; casticin [PMID 29098808]; chelator [PMID 30911355]; chloramphenicol [PMID 15905168]; chromium atom [PMID 16828922]; chromium(6+) [PMID 23940686]; chymostatin [PMID 33380422]; cisplatin [PMID 16797627, 20540955, 27514524, 30871063]; copper(II) sulfate [PMID 19549813]; crocidolite asbestos [PMID 19223589, 21570478]; curcumin [PMID 17148446, 18156803]; cycloheximide [PMID 17257637]; cypermethrin [PMID 36063984]; daunorubicin [PMID 12656675]; dibutyl phthalate [PMID 35487445]; dichromic acid [PMID 27005777]; dichromium trioxide [PMID 12634122]; dimethylarsinic acid [PMID 23073540]; dioscin [PMID 33359023]; dioxygen [PMID 32992648]; disodium selenite [PMID 25204997]; diuron [PMID 35967413]; dorsomorphin [PMID 27188386]; doxorubicin [PMID 16705698, 34713381]; ethanol [PMID 34192554, 34405320].
CDKN2A is affected by ethylparaben [PMID 37690743]; farrerol [PMID 35833306]; fluoride salt [PMID 30259626]; folic acid [PMID 16646054, 17585020]; gamma-tocopherol [PMID 12368234]; glucocorticoid [PMID 15034294]; harmine [PMID 25751815]; hydralazine [PMID 15862127]; hydrogen peroxide [PMID 21179406, 28526263]; hydroquinone [PMID 33771647, 33932074]; hydroxyurea [PMID 10961388, 17686055]; irinotecan [PMID 16432164, 22898888]; ivermectin [PMID 32959892]; lead diacetate [PMID 12634122]; linalool [PMID 26703569]; lithium chloride [PMID 23527032]; losartan [PMID 33380422]; masoprocol [PMID 18164318]; menadione [PMID 16010434]; menaquinone [PMID 16010434]; mercury dibromide [PMID 26272509, 27188386]; methoxyacetic acid [PMID 21573189]; microcystin RR [PMID 19111056]; microcystin-LR [PMID 33474710]; mono(2-ethylhexyl) phthalate [PMID 35861251].
CDKN2A is affected by monobenzyl phthalate [PMID 35487445, 35861251]; monoethyl phthalate [PMID 35861251]; ochratoxin A [PMID 28286205]; ozone [PMID 32992648]; paracetamol [PMID 26690555]; parathion [PMID 17390078]; perfluorooctanoic acid [PMID 22425687, 25868421]; pesticide [PMID 30924039]; phenylmercury acetate [PMID 26272509, 27188386]; phorbol 13-acetate 12-myristate [PMID 18922899]; pirinixic acid [PMID 19710929]; potassium dichromate [PMID 23718831, 23940686]; prednisone [PMID 15034294]; procainamide [PMID 17938735]; pterostilbene [PMID 34405320]; quercetin [PMID 18974642, 23727915, 27514524, 28251795, 36982678]; quinoline [PMID 19417133]; ribonucleotide; silver(1+) nitrate [PMID 22831968]; sodium arsenate [PMID 11825526]; sodium arsenite [PMID 11825526, 12016162, 12634122, 16876216, 21820459, 22733434 and 2 more]; sodium fluoride [PMID 27862939, 30259626]; thioridazine [PMID 21035837]; trichostatin A [PMID 17019711, 18069755, 18813790, 19606018, 23770000]; triclosan [PMID 26970259].
CDKN2A is affected by valproic acid [PMID 19101580, 22580532, 23179753, 25192806, 25979313, 28001369 and 1 more]; vinorelbine [PMID 17904787]; wogonin [PMID 32671444]; zearalenone [PMID 28965971]; zidovudine [PMID 16797627]; zinc pyrithione [PMID 21557991].
CDKN2A is in a complex with CCND1; CDK4 [PMID 7739547]; CDK6; DNMT1; DNMT3B; EZH2; G3BP1; KDM2A; TET1.